EC 2.7.7.3: pantetheine-phosphate adenylyltransferase (BRENDA) (part 3 of 3)
Reaction: ATP + pantetheine 4'-phosphate = diphosphate + 3'-Dephospho-CoA

Protein in Pyrococcus abyssi: studied in [Armengaud 2003]; coaD (Q9UYT0) [Nalezkova 2005]
Natural substrates and products in Pyrococcus abyssi: ATP + pantetheine 4'-phosphate <=> diphosphate + 3'-dephospho-CoA (rate-limiting penultimate step in coenzyme A biosynthesis) [Nalezkova 2005]
Substrates and products in Pyrococcus abyssi: ATP + pantetheine 4'-phosphate <=> diphosphate + 3'-dephospho-CoA [Armengaud 2003, Nalezkova 2005]
Specific activity in Pyrococcus abyssi: 0.07 µmol/min/mg (reverse reaction using the purified His-tag fusion protein) [Nalezkova 2005]
Subunits in Pyrococcus abyssi: monomer (1 * 20000, gel filtration) [Armengaud 2003]; monomer (1 * 20000, SDS-PAGE of His-tag fusion protein, circular dichroism, and 2D NMR experiments, 1 * 19992, MALDI-TOF mass spectrometry) [Nalezkova 2005]
Molecular weight in Pyrococcus abyssi: 20000 Da (gel filtration) [Armengaud 2003]; 19990 Da (MALDI-TOF mass spectrometry of His-tag fusion protein) [Nalezkova 2005]; 19992 Da (1 * 20000, SDS-PAGE of His-tag fusion protein, circular dichroism, and 2D NMR experiments, 1 * 19992, MALDI-TOF mass spectrometry) [Nalezkova 2005]; 20000 Da (SDS-PAGE of His-tag fusion protein) [Nalezkova 2005]
Cloning in Pyrococcus abyssi: overexpression in Escherichia coli [Armengaud 2003]; expression of native gene in Escherichia coli BL21(DE3) not possible, expression of optimized gene in Escherichia coli BL21(DE3) as His-tag fusion protein [Nalezkova 2005]
Purification in Pyrococcus abyssi: to homogenity [Armengaud 2003]; recombinant protein using His-tag [Nalezkova 2005]

Protein in Streptococcus mutans: coaD (Q8DVH2) (gene coaD) [de Jonge 2013]
Natural substrates and products in Streptococcus mutans: ATP + pantetheine 4'-phosphate <=> diphosphate + 3'-dephospho-CoA [de Jonge 2013]
Inhibitors (-) in Streptococcus mutans: (1S,2S)-N-(3-chlorobenzyl)-2-(4,6-dimethoxypyrimidin-2-yl)cyclohexanecarboxamide [de Jonge 2013]; 2'-[(1S,2S)-2-[(3,4-dichlorobenzyl)carbamoyl]cyclohexyl]-6'-ethyl-4-hydroxy-6-oxo-1,6-dihydro-2,4'-bipyrimidine-5-carboxamide [de Jonge 2013]; compound library screening, the potency of the series is optimized using structure-based design, resulting in inhibition of cell growth of Gram-positive species. Levels of inhibitory activity of compounds against Streptococcus mutans PPAT are measured in the reverse direction, MIC values, overview [de Jonge 2013]
IC50 in Streptococcus mutans: 0.0000026 mM for 2'-[(1S,2S)-2-[(3,4-dichlorobenzyl)carbamoyl]cyclohexyl]-6'-ethyl-4-hydroxy-6-oxo-1,6-dihydro-2,4'-bipyrimidine-5-carboxamide (pH 7.0, 22°C, recombinant enzyme) [de Jonge 2013]; 0.000098 mM for (1S,2S)-N-(3-chlorobenzyl)-2-(4,6-dimethoxypyrimidin-2-yl)cyclohexanecarboxamide (pH 7.0, 22°C, recombinant enzyme) [de Jonge 2013]
Function in Streptococcus mutans: malfunction (enzyme inhibition causes growth suppression of the bacteria) [de Jonge 2013]
pH optimum in Streptococcus mutans: 7 (assay at) [de Jonge 2013]
Temperature optimum in Streptococcus mutans: 22 °C (assay at room temperature) [de Jonge 2013]
Cloning in Streptococcus mutans: gene coaD, recombinant overexpression in Escherichia coli strain BL21(DE3) [de Jonge 2013]
Purification in Streptococcus mutans: recombinant enzyme PPAT from Escherichia coli strain BL21(DE3) to over 95% purity [de Jonge 2013]
Names used in Streptococcus mutans: 4-phosphopantetheine adenylyltransferase [de Jonge 2013]; PPAT [de Jonge 2013]

Protein in Enterococcus faecalis: studied in [Kang 2006, Yoon 2011]
Natural substrates and products in Enterococcus faecalis: 4'-phosphopantetheine + ATP <=> 3'-dephospho-CoA + diphosphate (coenzyme A biosynthetic pathway) [Kang 2006]
Substrates and products in Enterococcus faecalis: ATP + pantetheine 4'-phosphate <=> diphosphate + 3'-dephospho-CoA [Yoon 2011]
Metals and ions in Enterococcus faecalis: Mg2+ (the enzyme contains a catalytic Mg2+ ion) [Yoon 2011]
Inhibitors (-) in Enterococcus faecalis: pantetheine (potent inhibitor) [Yoon 2011]
Subunits in Enterococcus faecalis: homohexamer (the calculated monomer weight including the C-terminal tag is 19741 Da) [Kang 2006]; homohexamer (x-ray crystallography) [Yoon 2011]
Molecular weight in Enterococcus faecalis: 120000 Da (dynamic light-scattering analysis) [Kang 2006]
Crystal structure in Enterococcus faecalis: The best crystals are grown with a reservoir solution consisting of 0.1 M sodium HEPES pH 7.5, 0.8 M sodium dihydrogen phosphate, and 0.8 M potassium dihydrogen phosphate. Tetragonal bipyramidal crystals grew to approximate dimensions of 0.1 x 0.1 x 0.1 mm within a few days. [Kang 2006]; ligand-unbound state and in complex with ATP and pantetheine, using 3.5 M sodium formate and 100 mM Tris-HCl (pH 8.5) [Yoon 2011]
Names used in Enterococcus faecalis: Enterococcus faecalis PPAT [Kang 2006]; phosphopantetheine adenylyltransferase [Kang 2006, Yoon 2011]; PPAT [Yoon 2011]

Protein in Acinetobacter baumannii: coaD (B0VTH7) [Gupta 2019, Gupta 2020]
Substrates and products in Acinetobacter baumannii: diphosphate + 3'-dephospho-CoA <=> ATP + pantetheine 4'-phosphate [Gupta 2019]
Inhibitors (-) in Acinetobacter baumannii: L-ascorbate [Gupta 2019]; Sodium citrate [Gupta 2019]; 3'-dephospho coenzyme A (KD value 0.0032 mM) [Gupta 2020]; coenzyme A (KD value 0.0012 mM) [Gupta 2020]
IC50 in Acinetobacter baumannii: 0.000018 mM for Sodium citrate (pH not specified in the publication, temperature not specified in the publication) [Gupta 2019]; 0.027 mM for L-ascorbate (pH not specified in the publication, temperature not specified in the publication) [Gupta 2019]
Subunits in Acinetobacter baumannii: hexamer (crystallization data) [Gupta 2020]
Crystal structure in Acinetobacter baumannii: in complex with sodium citrate, to 1.76 A resolution. Citrate binds at the ATP binding site [Gupta 2019]; structures in complex with dephospho coenzyme A and coenzyme A, to 1.96 and 2.04 A resolution, respectively. Both bind in the substrate binding site [Gupta 2020]
Names used in Acinetobacter baumannii: CoaD [Gupta 2019]; PPAT [Gupta 2019]

Protein in Corynebacterium ammoniagenes: studied in [Martin 1993]
Natural substrates and products in Corynebacterium ammoniagenes: ATP + pantetheine 4'-phosphate -> diphosphate + 3'-dephospho-CoA (involved in coenzyme A biosynthesis) [Martin 1993]
Substrates and products in Corynebacterium ammoniagenes: 2'-deoxy-ATP + pantetheine 4'-phosphate -> ? (phosphorylation at 27% the rate of ATP) [Martin 1993]; ATP + pantetheine 4'-phosphate -> diphosphate + 3'-dephospho-CoA (no substrates are GTP, ITP, UTP, or CTP) [Martin 1993]
KM in Corynebacterium ammoniagenes: 0.19 mM for pantetheine 4'-phosphate (pH 8) [Martin 1993]; 0.53 mM for ATP (pH 8) [Martin 1993]
Specific activity in Corynebacterium ammoniagenes: 8.5 µmol/min/mg [Martin 1993]
Localisation in Corynebacterium ammoniagenes: cytosol [Martin 1993]
Subunits in Corynebacterium ammoniagenes: trimer (alpha3, 3 * 35400, SDS-PAGE) [Martin 1993]
Molecular weight in Corynebacterium ammoniagenes: 35400 Da (alpha3, 3 * 35400, SDS-PAGE) [Martin 1993]; 108000 Da (gel filtration) [Martin 1993]
Purification in Corynebacterium ammoniagenes: partial [Martin 1993]

Protein in Arabidopsis thaliana: studied in [Rubio 2008]
Natural substrates and products in Arabidopsis thaliana: 4'-phosphopantetheine + ATP <=> 3'-dephospho-CoA + diphosphate (important enzyme in CoA biosynthesis) [Rubio 2008]
Substrates and products in Arabidopsis thaliana: 4'-phosphopantetheine + Mg2+-ATP <=> 3'-dephospho-CoA + diphosphate (PPAT does not accept 4'-phosphopantothenoyl-Cys as a substrate) [Rubio 2008]
Inhibitors (-) in Arabidopsis thaliana: CoA [Rubio 2008]
IC50 in Arabidopsis thaliana: 0.038 mM for CoA [Rubio 2008]
Source tissue in Arabidopsis thaliana: seedling [Rubio 2008]
Cloning in Arabidopsis thaliana: expression of recombinant MBP-PPAT was induced with 1 mM isopropylthio-beta-galactoside in Escherichia coli DH5alpha cells [Rubio 2008]
Purification in Arabidopsis thaliana: the fusion protein was purified by amylose affinity chromatography [Rubio 2008]
Names used in Arabidopsis thaliana: 4'-phosphopantetheine adenylyltransferase [Rubio 2008]; phosphopantetheine adenylyltransferase [Rubio 2008]; PPAT [Rubio 2008]

Protein in Enterococcus faecium: gene coaD [de Jonge 2013]
Natural substrates and products in Enterococcus faecium: ATP + pantetheine 4'-phosphate <=> diphosphate + 3'-dephospho-CoA [de Jonge 2013]
Inhibitors (-) in Enterococcus faecium: 2'-[(1S,2S)-2-[(3,4-dichlorobenzyl)carbamoyl]cyclohexyl]-6'-ethyl-4-hydroxy-6-oxo-1,6-dihydro-2,4'-bipyrimidine-5-carboxamide [de Jonge 2013]; 3-[3-(2-[(1S,2S)-2-[(3,4-dichlorobenzyl)carbamoyl]cyclohexyl]-6-ethylpyrimidin-4-yl)-1,2,4-oxadiazol-5-yl]propanoic acid (slight inhibition in vivo) [de Jonge 2013]; compound library screening, the potency of the series is optimized using structure-based design, resulting in inhibition of cell growth of Gram-positive species. MIC values, overview [de Jonge 2013]
Function in Enterococcus faecium: malfunction (enzyme inhibition causes growth suppression of the bacteria) [de Jonge 2013]
pH optimum in Enterococcus faecium: 7 (assay at) [de Jonge 2013]
Temperature optimum in Enterococcus faecium: 22 °C (assay at room temperature) [de Jonge 2013]
Names used in Enterococcus faecium: 4-phosphopantetheine adenylyltransferase [de Jonge 2013]; PPAT [de Jonge 2013]

Protein in Streptococcus pyogenes: gene coaD [de Jonge 2013]
Natural substrates and products in Streptococcus pyogenes: ATP + pantetheine 4'-phosphate <=> diphosphate + 3'-dephospho-CoA [de Jonge 2013]
Inhibitors (-) in Streptococcus pyogenes: 2'-[(1S,2S)-2-[(3,4-dichlorobenzyl)carbamoyl]cyclohexyl]-6'-ethyl-4-hydroxy-6-oxo-1,6-dihydro-2,4'-bipyrimidine-5-carboxamide [de Jonge 2013]; 3-[3-(2-[(1S,2S)-2-[(3,4-dichlorobenzyl)carbamoyl]cyclohexyl]-6-ethylpyrimidin-4-yl)-1,2,4-oxadiazol-5-yl]propanoic acid [de Jonge 2013]; compound library screening, the potency of the series is optimized using structure-based design, resulting in inhibition of cell growth of Gram-positive species. MIC values, overview [de Jonge 2013]
Function in Streptococcus pyogenes: malfunction (enzyme inhibition causes growth suppression of the bacteria) [de Jonge 2013]
pH optimum in Streptococcus pyogenes: 7 (assay at) [de Jonge 2013]
Temperature optimum in Streptococcus pyogenes: 22 °C (assay at room temperature) [de Jonge 2013]
Names used in Streptococcus pyogenes: 4-phosphopantetheine adenylyltransferase [de Jonge 2013]; PPAT [de Jonge 2013]

Protein in Burkholderia pseudomallei: coaD (Q3JW91) [Edwards 2011]
Substrates and products in Burkholderia pseudomallei: ATP + pantetheine 4'-phosphate -> diphosphate + 3'-dephospho-CoA [Edwards 2011]
Function in Burkholderia pseudomallei: metabolism (the enzyme catalyzes the fourth of five steps in the coenzyme A biosynthetic pathway) [Edwards 2011]
Subunits in Burkholderia pseudomallei: homohexamer (x-ray crystallography) [Edwards 2011]
Crystal structure in Burkholderia pseudomallei: sitting drop vapor diffusion method, using 0.2 M ammonium sulfate, 0.1 M sodium acetate pH 4.6, 30% (w/v) PEG 2000 [Edwards 2011]
Cloning in Burkholderia pseudomallei: expressed in Escherichia coli BL21(DE3)R3 Rosetta cells [Edwards 2011]
Purification in Burkholderia pseudomallei: His Trap column chromatography, and Superdex 200 gel filtration [Edwards 2011]
Names used in Burkholderia pseudomallei: phosphopantetheine adenylyltransferase [Edwards 2011]; PPAT [Edwards 2011]

Protein in Columba sp.: studied in [Hoagland 1954, Novelli 1953]
Natural substrates and products in Columba sp.: ATP + pantetheine 4'-phosphate <=> diphosphate + 3'-dephospho-CoA [Hoagland 1954]; ATP + pantetheine 4'-phosphate <=> diphosphate + 3'-dephospho-CoA (involved in coenzyme A biosynthesis) [Novelli 1953]
Substrates and products in Columba sp.: ATP + pantetheine 4'-phosphate <=> diphosphate + 3'-dephospho-CoA [Novelli 1953]
Localisation in Columba sp.: cytosol [Hoagland 1954, Novelli 1953]; mitochondrion [Hoagland 1954, Novelli 1953]
Source tissue in Columba sp.: liver [Hoagland 1954, Novelli 1953]
Temperature optimum in Columba sp.: 37 °C (assay at) [Hoagland 1954]

Protein in Thermus thermophilus: studied in [Takahashi 2004]
Natural substrates and products in Thermus thermophilus: ATP + pantetheine 4'-phosphate <=> diphosphate + 3'-dephospho-CoA (rate-limiting penultimate step in coenzyme A biosynthesis) [Takahashi 2004]
Substrates and products in Thermus thermophilus: ATP + pantetheine 4'-phosphate <=> diphosphate + 3'-dephospho-CoA [Takahashi 2004]
Subunits in Thermus thermophilus: hexamer (6 * 17700, crystal structure analysis, analytical ultracentrifugation data of the native enzyme suggests an equilibrium of two trimers and one hexamer in solution) [Takahashi 2004]
Molecular weight in Thermus thermophilus: 17700 Da (6 * 17700, crystal structure analysis, analytical ultracentrifugation data of the native enzyme suggests an equilibrium of two trimers and one hexamer in solution) [Takahashi 2004]; 67000 Da (analytical ultracentrifugation) [Takahashi 2004]
Crystal structure in Thermus thermophilus: oil batch method [Takahashi 2004]
Cloning in Thermus thermophilus: expressed in Escherichia coli BL21 (DE3) [Takahashi 2004]

Protein in Candida albicans: Cd36_24110 (B9WCR8) (strain CD36; gene coaD) [de Jonge 2013]
Natural substrates and products in Candida albicans: ATP + pantetheine 4'-phosphate <=> diphosphate + 3'-dephospho-CoA [de Jonge 2013]
Inhibitors (-) in Candida albicans: compound library screening, the series of reversible inhibitors show inhibition of cell growth of Gram-positive species but not of Candida albicans. MIC values, overview. Compounds HTS hit, A, B, C, and D show poor inhibition in vivo [de Jonge 2013]
Function in Candida albicans: malfunction (enzyme inhibition causes growth suppression of the cells) [de Jonge 2013]
pH optimum in Candida albicans: 7 (assay at) [de Jonge 2013]
Temperature optimum in Candida albicans: 22 °C (assay at room temperature) [de Jonge 2013]
Names used in Candida albicans: 4-phosphopantetheine adenylyltransferase [de Jonge 2013]; PPAT [de Jonge 2013]

Protein in Anas sp.: studied in [Brohn 1975]
Natural substrates and products in Anas sp.: ATP + pantetheine 4'-phosphate -> diphosphate + 3'-dephospho-CoA [Brohn 1975]
Localisation in Anas sp.: cytosol [Brohn 1975]
Source tissue in Anas sp.: erythrocyte (normal and Plasmodium lophurae-infected) [Brohn 1975]
Temperature optimum in Anas sp.: 41 °C (assay at) [Brohn 1975]

Protein in Micrococcus luteus: studied in [Nishimura 1983]
Natural substrates and products in Micrococcus luteus: ATP + pantetheine 4'-phosphate -> diphosphate + 3'-dephospho-CoA [Nishimura 1983]
Localisation in Micrococcus luteus: cytosol [Nishimura 1983]

Protein in Mycobacterium tuberculosis Rv2965c: studied in [Brown 2004]
Natural substrates and products in Mycobacterium tuberculosis Rv2965c: ATP + pantetheine 4'-phosphate <=> diphosphate + 3'-dephospho-CoA (rate-limiting penultimate step in coenzyme A biosynthesis) [Brown 2004]
Substrates and products in Mycobacterium tuberculosis Rv2965c: ATP + pantetheine 4'-phosphate <=> diphosphate + 3'-dephospho-CoA [Brown 2004]

Protein in Thermus thermophilus HB8 / ATCC 27634 / DSM 579: studied in [Takahashi 2004]
Natural substrates and products in Thermus thermophilus HB8 / ATCC 27634 / DSM 579: ATP + pantetheine 4'-phosphate <=> diphosphate + 3'-dephospho-CoA (rate-limiting penultimate step in coenzyme A biosynthesis) [Takahashi 2004]
Substrates and products in Thermus thermophilus HB8 / ATCC 27634 / DSM 579: ATP + pantetheine 4'-phosphate <=> diphosphate + 3'-dephospho-CoA [Takahashi 2004]

Protein in Mycobacterium tuberculosis H37Rv: coaD (P9WPA5) [Timofeev 2012, Wubben 2010, Podshivalov 2017]
Substrates and products in Mycobacterium tuberculosis H37Rv: ATP + pantetheine 4'-phosphate <=> diphosphate + 3'-dephospho-CoA [Timofeev 2012, Wubben 2010]; diphosphate + 3'-dephospho-CoA <=> ATP + pantetheine 4'-phosphate [Wubben 2010]

Protein in Enterococcus faecium ARC521 / Staphylococcus aureus RN4220 / Streptococcus pyogenes ARC838: gene coaD [de Jonge 2013]
Natural substrates and products in Enterococcus faecium ARC521 / Staphylococcus aureus RN4220 / Streptococcus pyogenes ARC838: ATP + pantetheine 4'-phosphate <=> diphosphate + 3'-dephospho-CoA [de Jonge 2013]

Protein in Haemophilus influenzae KW20: coaD (P44805) (gene coaD) [de Jonge 2013]
Natural substrates and products in Haemophilus influenzae KW20: ATP + pantetheine 4'-phosphate <=> diphosphate + 3'-dephospho-CoA [de Jonge 2013]

Protein in Streptococcus mutans UA159: coaD (Q8DVH2) (gene coaD) [de Jonge 2013]
Natural substrates and products in Streptococcus mutans UA159: ATP + pantetheine 4'-phosphate <=> diphosphate + 3'-dephospho-CoA [de Jonge 2013]

Protein in Acinetobacter baumannii SDF: coaD (B0VTH7) [Gupta 2019, Gupta 2020]
Substrates and products in Acinetobacter baumannii SDF: diphosphate + 3'-dephospho-CoA <=> ATP + pantetheine 4'-phosphate [Gupta 2019]

Protein in no activity in Plasmodium lophurae: avian malaria parasite [Brohn 1975]

Protein in Mycobacterium tuberculosis BT1: studied in [Timofeev 2020]

Protein in Pseudomonas aeruginosa 2192: A0A0X1KGP2 [Mondal 2018]

References:
[Brohn 1975] Brohn, F.H.; Trager, W. Coenzyme A requirement of malaria parasites: enzymes of coenzyme A biosynthesis in normal duck erythrocytes and erythrocytes infected with Plasmodium lophurae (1975), Proc. Natl. Acad. Sci. USA, 72, 2456-2458.
[Nishimura 1983] Nishimura, N.; Kakimoto, T.; Chibata, I. Mechanism of coenzyme A biosynthesis by Sarcina lutea (1983), J. Ferment. Technol., 61, 95-99.
[Hoagland 1954] Hoagland, M.B.; Novelli, G.D. Biosynthesis of coenzyme A from phosphopantetheine from pantothenate (1954), J. Biol. Chem., 207, 767-773.
[Novelli 1953] Novelli, G.D. Enzymatic synthesis and structure of CoA (1953), Fed. Proc., 12, 675-681.
[Martin 1993] Martin, D.P.; Drueckhammer, D.G. Separate enzymes catalyze the final two steps of coenzyme A biosynthesis in Brevibacterium ammoniagenes: purification of pantetheine phosphate adenylyltransferase (1993), Biochem. Biophys. Res. Commun., 192, 1155-1161.
[Armengaud 2003] Armengaud, J.; Fernandez, B.; Chaumont, V.; Rollin-Genetet, F.; Finet, S.; Marchetti, C.; Myllykallio, H.; Vidaud, C.; Pellequer, J.L.; Gribaldo, S.; Forterre, P.; Gans, P. Identification, purification, and characterization of an eukaryotic-like phosphopantetheine adenylyltransferase (coenzyme A biosynthetic pathway) in the hyperthermophilic archaeon Pyrococcus abyssi (2003), J. Biol. Chem., 278, 31078-31087.
[Brown 2004] Brown, K.L.; Morris, V.K.; Izard, T. Rhombohedral crystals of Mycobacterium tuberculosis phosphopantetheine adenylyltransferase (2004), Acta Crystallogr. Sect. D, 60, 195-196.
[Takahashi 2004] Takahashi, H.; Inagaki, E.; Fujimoto, Y.; Kuroishi, C.; Nodake, Y.; Nakamura, Y.; Arisaka, F.; Yutani, K.; Kuramitsu, S.; Yokoyama, S.; Yamamoto, M.; Miyano, M.; Tahirov, T.H. Structure and implications for the thermal stability of phosphopantetheine adenylyltransferase from Thermus thermophilus (2004), Acta Crystallogr. Sect. D, 60, 97-104.
[Nalezkova 2005] Nalezkova, M.; de Groot, A.; Graf, M.; Gans, P.; Blanchard, L. Overexpression and purification of Pyrococcus abyssi phosphopantetheine adenylyltransferase from an optimized synthetic gene for NMR studies (2005), Protein Expr. Purif., 39, 296-306.
[Kang 2006] Kang, J.Y.; Lee, H.H.; Yoon, H.J.; Kim, H.S.; Suh, S.W. Overexpression, crystallization and preliminary X-ray crystallographic analysis of phosphopantetheine adenylyltransferase from Enterococcus faecalis (2006), Acta Crystallogr. Sect. F, 62, 1131-1133.
[Rubio 2008] Rubio, S.; Whitehead, L.; Larson, T.R.; Graham, I.A.; Rodriguez, P.L. The coenzyme a biosynthetic enzyme phosphopantetheine adenylyltransferase plays a crucial role in plant growth, salt/osmotic stress resistance, and seed lipid storage (2008), Plant Physiol., 148, 546-556.
[Timofeev 2012] Timofeev, V.; Smirnova, E.; Chupova, L.; Esipov, R.; Kuranova, I. X-ray study of the conformational changes in the molecule of phosphopantetheine adenylyltransferase from Mycobacterium tuberculosis during the catalyzed reaction (2012), Acta Crystallogr. Sect. D, 68, 1660-1670.
[Edwards 2011] Edwards, T.E.; Leibly, D.J.; Bhandari, J.; Statnekov, J.B.; Phan, I.; Dieterich, S.H.; Abendroth, J.; Staker, B.L.; Van Voorhis, W.C.; Myler, P.J.; Stewart, L.J. Structures of phosphopantetheine adenylyltransferase from Burkholderia pseudomallei (2011), Acta Crystallogr. Sect. F, 67, 1032-1037.
[Wubben 2010] Wubben, T.J.; Mesecar, A.D. Kinetic, thermodynamic, and structural insight into the mechanism of phosphopantetheine adenylyltransferase from Mycobacterium tuberculosis (2010), J. Mol. Biol., 404, 202-219.
[Yoon 2011] Yoon, H.J.; Kang, J.Y.; Mikami, B.; Lee, H.H.; Suh, S.W. Crystal structure of phosphopantetheine adenylyltransferase from Enterococcus faecalis in the ligand-unbound state and in complex with ATP and pantetheine (2011), Mol. Cells, 32, 431-435.
[de Jonge 2013] de Jonge, B.L.; Walkup, G.K.; Lahiri, S.D.; Huynh, H.; Neckermann, G.; Utley, L.; Nash, T.J.; Brock, J.; San Martin, M.; Kutschke, A.; Johnstone, M.; Laganas, V.; Hajec, L.; Gu, R.F.; Ni, H.; Chen, B.; Hutchings, K.; Holt, E.; McKinney, D.; Gao, N.; Livchak, S.; Thresher, J. Discovery of inhibitors of 4-phosphopantetheine adenylyltransferase (PPAT) to validate PPAT as a target for antibacterial therapy (2013), Antimicrob. Agents Chemother., 57, 6005-6015.
[Gupta 2019] Gupta, A.; Singh, P.K.; Iqbal, N.; Sharma, P.; Baraigya, H.R.; Kaur, P.; Umar, M.S.; Ahmad, F.; Sharma, A.; Owais, M.; Sharma, S.; Singh, T.P. Structural and binding studies of phosphopantetheine adenylyl transferase from Acinetobacter baumannii (2019), Biochim. Biophys. Acta, 1867, 537-547 .
[Podshivalov 2017] Podshivalov, D.; Timofeev, V.; Sidorov-Biryukov, D.; Kuranova, I. Virtual screening of selective inhibitors of phosphopantetheine adenylyltransferase from Mycobacterium tuberculosis (2017), Crystallogr. Rep., 62, 405-410 .
[Timofeev 2020] Timofeev, V.; Zhukhlistova, N.; Kuranova, I. Crystal packing of phosphopantetheine adenylyltransferase from Mycobacterium tuberculosis in two crystal modifications (2020), Crystallogr. Rep., 65, 84-90 .
[Gupta 2020] Gupta, A.; Singh, P.K.; Sharma, P.; Kaur, P.; Sharma, S.; Singh, T.P. Structural and biochemical studies of phosphopantetheine adenylyltransferase from Acinetobacter baumannii with dephospho-coenzyme A and coenzyme A (2020), Int. J. Biol. Macromol., 142, 181-190 .
[Mondal 2018] Mondal, A.; Chatterjee, R.; Datta, S. Umbrella sampling and X-ray crystallographic analysis unveil an Arg-Asp gate facilitating inhibitor binding inside phosphopantetheine adenylyltransferase allosteric cleft (2018), J. Phys. Chem. B, 122, 1551-1559 .